EC 2.6.1.75: cysteine-conjugate transaminase (BRENDA)
Reaction: S-(4-Bromophenyl)-L-cysteine + 2-oxoglutarate = S-(4-bromophenyl)mercaptopyruvate + L-glutamate
Class: Transferases > Transferring nitrogenous groups > Transaminases
Synonyms: aminotransferase, cysteine conjugate, cysteine-conjugate alpha-ketoglutarate transaminase
BRENDA pathways: C4 and CAM-carbon fixation; aspartate and asparagine metabolism; cysteine metabolism; glutamate and glutamine metabolism; tryptophan metabolism
KEGG pathways: Alanine, aspartate and glutamate metabolism; Biosynthesis of secondary metabolites; Carbon fixation in photosynthetic organisms; Cysteine and methionine metabolism; Microbial metabolism in diverse environments; Tryptophan metabolism
MetaCyc pathways: C4 photosynthetic carbon assimilation cycle, NAD-ME type; C4 photosynthetic carbon assimilation cycle, PEPCK type; L-asparagine degradation III (mammalian); L-aspartate biosynthesis; L-aspartate degradation I; L-cysteine degradation I; L-glutamate degradation II; L-tryptophan degradation XI (mammalian, via kynurenine); TCA cycle VIII (Chlamydia); anaerobic energy metabolism (invertebrates, cytosol); malate/L-aspartate shuttle pathway

Tomisawa, H.; Ichimoto, N.; Takanohashi, Y.; Ichihara, S.; Fukazawa, H.; Tateishi, M. Purification and characterization of cysteine conjugate transaminases from rat liver (1988), Xenobiotica, 18, 1015-1028.
Organisms: Rattus norvegicus
Protein: CAT-1 partially purified, obtained with isoenzymes CAT-IIA, CAT-IIB
Natural substrates and products: isoenzyme CAT-I may be involved in in vivo transamination of cysteine conjugates in rat liver, value of reverse reaction is 5 times lower than forward reaction by CAT-I, forward and reverse reaction at similar rates for CAT-IIA and CAT-IIB; S-(4-bromophenyl)-L-cysteine + 2-oxoglutarate <=> S-(4-bromophenyl)-3-thiopyruvate + L-glutamate (highest activity with all three isoenzymes: CAT-I, CAT-IIA, CAT-IIB)
Substrates and products: L-aspartic acid + 2-oxoglutarate -> oxaloacetate + L-glutamate (reactivity of isozymes: less than 5% for CAT-I, 15% for CAT-IIA, 42% for CAT-IIB, activity compared to S-(4-bromophenyl)-L-cysteine); L-cysteine sulfinic acid + 2-oxoglutarate -> 2-oxo-3-sulfinopropionate + L-glutamate (reactivity of isozymes: less than 5% for CAT-I, 7% for CAT-IIA, 76% for CAT-IIB, activity compared to S-(4-bromophenyl)-L-cysteine); L-kynurenine + 2-oxoglutarate -> L-glutamate + 4-(2-aminophenyl)-2,4-dioxobutanoate (reactivity of isozymes: 7% for CAT-I, 6% for CAT-IIA, 12% for CAT-IIB, activity compared to S-(4-bromophenyl)-L-cysteine); 2-oxobutanoate, 2-oxosuccinate and pyruvate exhibit about 3% of activity compared to alpha-ketoglutarate; glyoxylic acid, S-ethyl-L-cysteine, S-2-propyl-L-cysteine, S-cyclohexyl-L-cysteine, S-(2-chloroethyl)-L-cysteine, S-phenyl-L-cysteine sulfoxide are not substrates, negligible activity with other amino acids e.g. L-leucine, L-configuration is essential; S-(1-butyl)-L-cysteine + 2-oxoglutarate -> S-(1-butyl)-3-thiopyruvate + L-glutamate (reactivity of isozymes: 23% for CAT-I, 30% for CAT-IIA, 33% for CAT-IIB, activity compared to S-(4-bromophenyl)-L-cysteine); S-(1-propyl)-L-cysteine + 2-oxoglutarate -> S-(1-propyl)-3-thiopyruvate + L-glutamate (reactivity of isozymes: 16% for CAT-I, 13% for CAT-IIA, 14% for CAT-IIB, activity compared to S-(4-bromophenyl)-L-cysteine); S-(4-bromophenyl)-L-cysteine + 4-methylsulfanyl-2-oxobutanoate -> S-(4-bromophenyl)-3-thiopyruvate + methionine (21% of activity compared to 2-oxoglutarate); S-benzyl-L-cysteine + 2-oxoglutarate -> S-benzyl-3-thiopyruvate + L-glutamate (reactivity of isozymes: 19% for CAT-I, 16% for CAT-IIA, 20% for CAT-IIB, activity compared to S-(4-bromophenyl)-L-cysteine); S-phenyl-L-cysteine + 2-oxoglutarate -> S-phenyl-3-thiopyruvate + L-glutamate (reactivity of isozymes: 36% for CAT-I, 24% for CAT-IIA, 34% for CAT-IIB, activity compared to S-(4-bromophenyl)-L-cysteine)
Cofactors: pyridoxal 5'-phosphate (may be a coenzyme, indicated by inhibitory effects of carbonyl reagents)
Metals and ions: Ca2+ (slight stimulation)
Activators (+): N-ethylmaleimide (slight stimulation, 117% of activity)
Inhibitors (-): aminooxyacetic acid (1 mM, complete inhibition of the three isoenzymes); EDTA (1 mM, 92% remaining activity); hydroxylamine (1 mM, complete inhibition of the three isoenzymes); KCN (1 mM, 38% remaining activity for CAT 1, less efficient inhibitor for CAT-IIA and CAT-IIB); MgCl2 (1 mM, 90% remaining activity); iodoacetic acid and dithiothreitol, at 1 mM concentration, are poor inhibitors
KM: 0.41 mM for 2-oxoglutarate (isoenzyme CAT-IIA, pH 7.0, 35°C); 0.5 mM for 2-oxoglutarate (isoenzyme CAT-IIB, pH 7.0, 35°C); 0.67 mM for S-(4-Bromophenyl)-L-cysteine (isoenzyme CAT-IIA, pH 7.0, 35°C); 1 mM for S-(4-Bromophenyl)-L-cysteine (isoenzyme CAT-I, pH 7.0, 35°C); 1.33 mM for 2-oxoglutarate (isoenzyme CAT-I, pH 7.0, 35°C); 2 mM for S-(4-Bromophenyl)-L-cysteine (isoenzyme CAT-IIB, pH 7.0, 35°C)
Specific activity: 0.263 µmol/min/mg (isoenzyme CAT-IIB, pH 7.0, 35°C); 0.297 µmol/min/mg (isoenzyme CAT-IIA, pH 7.0, 35°C); 0.423 µmol/min/mg (isoenzyme CAT-I, pH 7.0, 35°C)
Localisation: cytosol (64% of transaminase activity in cytosol)
Source tissue: liver
Molecular weight: 64000 Da (isoenzyme CAT-I); 64000 Da (CAT-IIA, CAT-IIB have the same molecular weight, all of them determined by gel filtration)
pH optimum: most active in Tris-acetate buffer, other buffers inhibit enzyme activity by 50-90% in comparison with this buffer; 7 (isoenzymes CAT-I, CAT-IIA, CAT-IIB)
Temperature optimum: 37 °C (assay at)
Stability: addition of pyridoxal 5'-phosphate is essential for activity after ammonium sulfate fractionation
Storage: -20°C, 200 mM phosphate buffer pH 7.4, 50% loss of activity in two weeks
Purification: ammonium sulfate partial purification, followed by DEAE-cellulose, where it is separated from CAT IIa and CAT-IIB, later on, hydroxyapatite column and gel filtration steps